ZFP36: innate immunity interactions
Curated in InnateDB. Organism: Homo sapiens.

- EGR1 interacts with ZFP36 (physical association; ZFP36 dna). chromatin immunoprecipitation array, monocyte, peripheral blood, PMID 19374776
- KHSRP interacts with ZFP36 (physical association). coimmunoprecipitation, epithelial cell, colorectal adenocarcinoma cell line, PMID 16126846
- ZFP36 interacts with HIF1A (physical association). anti bait coimmunoprecipitation, epithelial cell, osteosarcoma cell line, PMID 25644713
- ZFP36 interacts with TNF (physical association; TNF dna). electrophoretic mobility shift assay, epithelial cell, embryonic kidney cell line, PMID 24253039; saturation binding, epithelial cell, embryonic kidney cell line, PMID 24253039
- ZFP36 interacts with YY1 (physical association). anti bait coimmunoprecipitation, epithelial cell, osteosarcoma cell line, PMID 25644713
- ZFP36 physically interacts with B4GALT1 (physical interaction; B4GALT1 rna). affinity chromatography technology, endothelial cell, umbilical vein endothelial cell line, PMID 16024783